gsdmeb (ZFIN:ZDB-GENE-030131-7662)
Organism: Danio rerio
Type: Gene Ontology causal activity model

Annotated activities:
- gsdmeb acts causally upstream of or within hyaluronan biosynthetic process [mutant phenotype: PMID 14736743]
- gsdmeb acts causally upstream of or within ear morphogenesis [mutant phenotype: PMID 14736743]
- gsdmeb acts causally upstream of or within inner ear morphogenesis [mutant phenotype: PMID 14736743]